# 5-methylphenazine-1-carboxylate,NADH:oxygen oxidoreductase (1-hydroxylating, decarboxylating)
KEGG reaction R11346

[Equation]
5-Methylphenazine-1-carboxylate + NADH + Oxygen <=> Pyocyanine + NAD+ + CO2 + H2O

[Compounds]
* H2O (C00001, H2O)
* NAD+ (C00003, C21H28N7O14P2)
* NADH (C00004, C21H29N7O14P2)
* Oxygen (C00007, O2)
* CO2 (C00011, CO2)
* Pyocyanine (C01748, C13H10N2O)
* 5-Methylphenazine-1-carboxylate (C21295, C14H11N2O2)

[Substrate-product pairs]
* Pyocyanine / 5-Methylphenazine-1-carboxylate (RC00389)

[Pathways]
* Phenazine biosynthesis (map00405)
* Metabolic pathways (map01100)
* Biosynthesis of secondary metabolites (map01110)

[Modules]
* Pyocyanine biosynthesis, chorismate => pyocyanine (M00835)

[Enzymes]
* 5-methylphenazine-1-carboxylate 1-monooxygenase (EC 1.14.13.218)

[Orthologs]
* 5-methylphenazine-1-carboxylate 1-monooxygenase (phzS, K20940)

[Cross-references]
* RHEA: 48979
